serine/arginine-rich splicing factor 1
KEGG ortholog K12890
Symbol: SRSF1, SFRS1, ASF, SF2

Pathways:
  Spliceosome (map03040)
  IL-17 signaling pathway (map04657)
  Herpes simplex virus 1 infection (map05168)

Diseases:
  Neurodevelopmental disorder with dysmorphic facies (H02535)

Functional classification:
  KEGG Orthology (KO) > Brite Hierarchies > Protein families: genetic information processing > Spliceosome
  Spliceosome > Common components > Common spliceosomal components > SR proteins

Genes in model organisms:
  Homo sapiens (human): SRSF1, SRSF9
  Mus musculus (house mouse): Srsf1
  Drosophila melanogaster (fruit fly): SF2
  Caenorhabditis elegans (nematode): rsp-3
  Arabidopsis thaliana (thale cress): SR34, SR30, SR34a, SR34b
  Rattus norvegicus (rat): Srsf1
  Danio rerio (zebrafish): srsf1b, srsf9, srsf1a
  Oryza sativa japonica (Japanese rice): 4332806, 4338552, 4344256

References:
  Ge H et al. Primary structure of the human splicing factor ASF reveals similarities with Drosophila regulators. Cell 66:373-82 (1991) PMID:1855257
  Zuo P and Manley JL. Functional domains of the human splicing factor ASF/SF2. EMBO J 12:4727-37 (1993) PMID:8223481
